A KEGG ortholog group

Reactions catalysed
* S-Adenosyl-L-methionine + Ajmaline <=> S-Adenosyl-L-homocysteine + 4-Methylajmaline (R13356)

Pathways
* Indole alkaloid biosynthesis (map00901)
* Metabolic pathways (map01100)
* Biosynthesis of secondary metabolites (map01110)

Name of this ortholog: ajmaline N-methyltransferase
KEGG ortholog K27844
Symbol: ANMT
EC: 2.1.1.393
